Target: PWWP2B
Organism: Homo sapiens
Identifier: Q6NUJ5
Protein name: PWWP domain-containing protein 2B

Regulation collected from pathway and interaction resources:
ATM (Serine-protein kinase ATM) acts on PWWP2B [SPIKE; PMID 17525332]

Intercellular roles and location: intracellular